Ortholog: 26S proteasome non-ATPase regulatory subunit 5
KEGG ortholog K06692
Symbol: PSMD5

Functional classification
- KEGG Orthology (KO) > Brite Hierarchies > Protein families: genetic information processing > Proteasome
- Proteasome > Eukaryotic proteasome > Regulatory particles > PA700 (19S proteasome) > non-ATPase subunits

Genes in model organisms
- Homo sapiens (human): PSMD5
- Mus musculus (house mouse): Psmd5
- Drosophila melanogaster (fruit fly): CG12096
- Arabidopsis thaliana (thale cress): AT3G15180
- Rattus norvegicus (rat): Psmd5
- Danio rerio (zebrafish): psmd5
- Oryza sativa japonica (Japanese rice): 4339575

References
- Kaneko T et al. Assembly pathway of the Mammalian proteasome base subcomplex is mediated by multiple specific chaperones. Cell 137:914-25 (2009) PMID:19490896
